MNXR202721: reaction in the MetaNetX namespace

Reaction: GDP + a neolactoside IV(3)-alpha-NeuNAc,III(3)-alpha-Fuc-nLc4Cer(d18:1(4E)) = GDP-beta-L-fucose + a neolactoside IV(3)-alpha-NeuAc-nLc4Cer(d18:1(4E))
Not balanced or not checked.
Compounds:
- GDP (MNXM1103285; chebi:58189), C10H12N5O11P2, charge -3, SMILES NC1=NC2=C(N=CN2[C@@H]2O[C@H](COP(=O)([O-])OP(=O)([O-])[O-])[C@@H](O)[C@H]2O)C(=O)N1
- a neolactoside IV(3)-alpha-NeuNAc,III(3)-alpha-Fuc-nLc4Cer(d18:1(4E)) (MNXM41517; chebi:144418), C62H105N3O35*, charge -1, SMILES [*]C(=O)N[C@@H](CO[C@@H]1O[C@H](CO)[C@@H](O[C@@H]2O[C@H](CO)[C@H](O)[C@H](O[C@@H]3O[C@H](CO)[C@@H](O[C@@H]4O[C@H](CO)[C@H](O)[C@H](O[C@]5(C(=O)[O-])C[C@H](O)[C@@H](NC(C)=O)[C@H]([C@H](O)[C@H](O)CO)O5)[C@H]4O)[C@H](O[C@@H]4O[C@@H](C)[C@@H](O)[C@@H](O)[C@@H]4O)[C@H]3NC(C)=O)[C@H]2O)[C@H](O)[C@H]1O)[C@H](O)/C=C/CCCCCCCCCCCCC
- GDP-beta-L-fucose (MNXM1364176; chebi:57273), C16H23N5O15P2, charge -2, SMILES C[C@@H]1O[C@H](OP(=O)([O-])OP(=O)([O-])OC[C@H]2O[C@@H](N3C=NC4=C3N=C(N)NC4=O)[C@H](O)[C@@H]2O)[C@@H](O)[C@H](O)[C@@H]1O
- a neolactoside IV(3)-alpha-NeuAc-nLc4Cer(d18:1(4E)) (MNXM734667; chebi:58665), C56H95N3O31*, charge -1, SMILES [*]C(=O)N[C@@H](CO[C@@H]1O[C@H](CO)[C@@H](O[C@@H]2O[C@H](CO)[C@H](O)[C@H](O[C@@H]3O[C@H](CO)[C@@H](O[C@@H]4O[C@H](CO)[C@H](O)[C@H](O[C@]5(C(=O)[O-])C[C@H](O)[C@@H](NC(C)=O)[C@H]([C@H](O)[C@H](O)CO)O5)[C@H]4O)[C@H](O)[C@H]3NC(C)=O)[C@H]2O)[C@H](O)[C@H]1O)[C@H](O)/C=C/CCCCCCCCCCCCC

The same reaction in each source database:
- Rhea 77715: a neolactoside IV(3)-alpha-NeuAc-nLc4Cer(d18:1(4E)) + GDP-beta-L-fucose = a neolactoside IV(3)-alpha-NeuNAc,III(3)-alpha-Fuc-nLc4Cer(d18:1(4E)) + GDP + H(+)
